The sources of AHR ligands
The role of aryl hydrocarbon receptor in the occurrence and development of periodontitis. Lingzhi Wu, et al. Front Immunol. 2024;15(NA). PMC11580016, F2

Summary of the sources of AHR ligands. AHR ligands fall into two categories: endogenous and exogenous. Exogenous ligands include synthetic aromatic hydrocarbons from pollutants and carcinogens, as well as natural compounds from vegetables and fruits. Endogenous ligands mainly come from tryptophan metabolism by the host and microbiota. Within the host, Trp is predominantly metabolized through the kynurenine (KYN) metabolic pathway. Trp is enzymatically converted by either indolamine-2, 3-dioxygenase (IDO) or tryptophan-2, 3-dioxygenase (TDO) to Kynurenine. Kynurenine undergoes conversion to kynurenic acid via the enzymatic activity of kynurenine aminotransferase (KAT), and to 3-hydroxykynurenine through the action of kynurenine 3-monooxygenase (KMO). Subsequently, it is metabolized into various products, including kynurenic acid, kynurenine, and quinolinic acid. 6-formylindolo[3,2-b]carbazole (FICZ) is produced as a result of the light or ROS in the skin. Another important source of ligand for AHR are microbial metabolites of tryptophan. Bacteria metabolize tryptophan into indole via the tnaA enzyme and can further metabolize it into indole-3-pyruvic acid (IPYA), indole-3-lactic acid (ILA), indole-3-acetaldehyde (IA), and indole-3-propionic acid (IPA). Additionally, they can convert tryptophan into tryptamine, indole-3-acetaldehyde (IAald), and tryptophol, or into indole-3-acetic acid (IAA) and indole-3-acetaldehyde (IAld)

Candidate Homo sapiens genes, from OCR of the figure and alias matching: KYNU, KMO, AHR, TRD
